Reaction: Phosphatidylinositol-4,5-bisphosphate + 100 H2O = phosphatidyl-1D-myo-4-inositol, yeast specific + 100 phosphate
Not balanced or not checked.

The same reaction in each source database:
- ModelSEED: H2O + 0.01 Phosphatidylinositol-4,5-bisphosphate = Phosphate + 0.01 phosphatidyl-1D-myo-4-inositol, yeast specific

Names: 1-phosphatidylinositol-4,5-bisphosphate 5-phosphatase, yeast-specific; PI45BP5P_SC

Source identifiers: ModelSEED rxn13380
MetaNetX MNXR144861
